Conatumumab Drug Metabolism (SMP0128947)

Organism: Homo sapiens
Category: Metabolite Pathway / Metabolic

Compounds and other labels in the diagram:
Amino acids; Protein